MNXR188722: Putrescine acetyltransferase

Reaction: acetyl-CoA + putrescine = N-acetylputrescine + H(+) + CoA
Mass and charge balanced.
Compounds:
- acetyl-CoA (MNXM1104266; chebi:57288), C23H34N7O17P3S, charge -4, SMILES CC(=O)SCCNC(=O)CCNC(=O)[C@H](O)C(C)(C)COP(=O)([O-])OP(=O)([O-])OC[C@H]1O[C@@H](N2C=NC3=C2N=CN=C3N)[C@H](O)[C@@H]1OP(=O)([O-])[O-]
- putrescine (MNXM118; chebi:326268), C4H14N2, charge 2, SMILES [NH3+]CCCC[NH3+]
- N-acetylputrescine (MNXM1153; chebi:58263), C6H15N2O, charge 1, SMILES CC(=O)NCCCC[NH3+]
- H(+) (MNXM1; mnx:PROTON), H, charge 1, SMILES [H+]
- CoA (MNXM727276; chebi:57287), C21H32N7O16P3S, charge -4, SMILES CC(C)(COP(=O)([O-])OP(=O)([O-])OC[C@H]1O[C@@H](N2C=NC3=C2N=CN=C3N)[C@H](O)[C@@H]1OP(=O)([O-])[O-])[C@@H](O)C(=O)NCCC(=O)NCCS
EC numbers: 2.3.1.57 (diamine N-acetyltransferase)

The same reaction in each source database:
- BiGG PTRCAT1 (Putrescine acetyltransferase): Coenzyme A + H+ + N Acetylputrescine C6H15N2O = Acetyl-CoA + Putrescine
- KEGG R01154 (acetyl-CoA:putrescine N-acetyltransferase): Acetyl-CoA + Putrescine <=> CoA + N-Acetylputrescine
- MetaCyc RXN-0: acetyl-CoA + putrescine => N-acetylputrescine + coenzyme A + H+
- Rhea 25181: putrescine + acetyl-CoA = N-acetylputrescine + CoA + H(+)
- ModelSEED rxn00855 (acetyl-CoA:putrescine N-acetyltransferase; R01154): Acetyl-CoA + Putrescine = CoA + H+ + N-Acetylputrescine
- VMH PTRCAT1: Acetyl-CoA + Putrescine => h + Coenzyme A + N-acetylputrescinium
